gamma-sitosterol
organism not stated, Comparative Toxicogenomics Database, MeSH C025473

Interactions in context:
- [myrrh resin results in increased abundance of gamma-sitosterol] which binds to AKT1 protein (PMID 35317323)
- [myrrh resin results in increased abundance of gamma-sitosterol] which binds to EGFR protein (PMID 35317323)
- [myrrh resin results in increased abundance of gamma-sitosterol] which binds to VEGFA protein (PMID 35317323)
